Kinetic measurements of one enzymatic reaction
Homo sapiens:
  forward direction; rate law Michaelis-Menten; recombinant; Km(Estrone 3-sulfate) 5e-07 M, Vmax 4.722e-16 mol/s
Oncorhynchus mykiss: enzyme, A0A089G2A6. Source: Molecular cloning and functional characterization of a rainbow trout liver Oatp (PMID 25218291).
  forward direction; tissue liver; rate law Michaelis-Menten; recombinant; pH 7.4, 37 °C; concentration(Estrone 3-sulfate) 1e-07 to 7.5e-05 M, Km(Estrone 3-sulfate) 1.39e-05 ± 6.6e-06 M

Reaction: Estrone 3-sulfate <-> Estrone 3-sulfate (SABIO-RK)